# csgA-ybxH

Organism: Bacillus subtilis 168
Source: DBTBS 4.1

Genes
Genes Synonyms Direction Genome position Function COG ID
csgA
+ 228066..228314

 
ybxH
+ 228331..228522

 

Operon evidence: Northern blotting (0.6 kb transcript)
Reference: Shcheptov M, et al. (1997)
Comments: terminator is inside the coding region of the downstream gene ybxI, which is transcribed in the opposite direction. The indicated stem-loop agrees better with the measured mRNA length than the terminator proposed in SubtiList.

Promoters

Binding factor Regulation Location Absolute position Binding seq.(cis-element) Experimental evidence
SigG Promoter ND 227992..228045 ATTTTTCGCGTATGGATTTTCCCTATTTTAGCAAGCTATAGGGTAAAGATAGCA Shchepetov M, et al. (1997): DB RG
SpoVT Negative ND ND ND Shchepetov M, et al. (1997): DB

Terminator

Terminator sequence Absolute position Position from stop codon Free energy [kcal/mol] Downstream of
ATTTAGAGCCCTGCCGTGCAGGGCTCTTTTATTTAGGATGT
     >>>>>>>>>   <<<<<<<<<
228522..228542
0..20
-19.2
ybxH
